EC 3.5.4.2, adenine deaminase (SABIO-RK enzyme)
Other names: ADase; adenine aminohydrolase; adenase; adenine aminase
Class: Hydrolases > Acting on carbon-nitrogen bonds, other than peptide bonds > In cyclic amidines

Reactions measured:
- H2O + Adenine <-> NH3 + Hypoxanthine
- H2O + Cyclic amidines <-> NH3 + Cyclic amide